UMP biosynthesis via de novo pathway in Janthinobacterium sp. (strain Marseille) (Minibacterium massiliensis)

Class: Pyrimidine metabolism

Sub-pathway: (S)-dihydroorotate from bicarbonate
Step 2 of 3: Aspartate carbamoyltransferase catalytic subunit, gene pyrB (mma_2947), UniProt A6T290, EC 2.1.3.2
  carbamoyl phosphate + L-aspartate = N-carbamoyl-L-aspartate + phosphate + H(+) [RHEA:20013]
  Function: Catalyzes the condensation of carbamoyl phosphate and aspartate to form carbamoyl aspartate and inorganic phosphate, the committed step in the de novo pyrimidine nucleotide biosynthesis pathway.
  Evidence for the pathway: by sequence model

Sub-pathway: orotate from (S)-dihydroorotate (quinone route)
Step 1 of 1: Dihydroorotate dehydrogenase (quinone), gene pyrD (mma_2513), UniProt A6T106, EC 1.3.5.2
  (S)-dihydroorotate + a quinone = orotate + a quinol [RHEA:30187]
  Cofactors: FMN
  Location: Cell membrane; Peripheral membrane protein
  Function: Catalyzes the conversion of dihydroorotate to orotate with quinone as electron acceptor.
  Evidence for the pathway: by sequence model

Sub-pathway: UMP from orotate
Step 1 of 2: Orotate phosphoribosyltransferase, gene pyrE (mma_0191), UniProt A6SUD4, EC 2.4.2.10
  orotidine 5'-phosphate + diphosphate = orotate + 5-phospho-alpha-D-ribose 1-diphosphate [RHEA:10380]
  Cofactors: Mg(2+)
  Function: Catalyzes the transfer of a ribosyl phosphate group from 5-phosphoribose 1-diphosphate to orotate, leading to the formation of orotidine monophosphate (OMP).
  Evidence for the pathway: by sequence model
Step 2 of 2: Orotidine 5'-phosphate decarboxylase, gene pyrF (mma_0606), UniProt A6SVJ9, EC 4.1.1.23
  orotidine 5'-phosphate + H(+) = UMP + CO2 [RHEA:11596]
  Evidence for the pathway: by sequence model
